Particulate Matter (part 5 of 12)
Rattus norvegicus, Comparative Toxicogenomics Database, MeSH D052638

- NFE2L2 promotes the reaction [Particulate Matter results in increased expression of HMOX1 protein] (PMID 35285579)
- [Oxygen deficiency co-treated with Blood Glucose deficiency co-treated with Particulate Matter] results in increased expression of HMOX1 mRNA (PMID 33729688)
- Particulate Matter promotes the reaction [Cholesterol results in increased expression of HMOX1 mRNA] (PMID 30672636)
- undecan-2-one promotes the reaction [NFE2L2 promotes the reaction [Particulate Matter results in increased expression of HMOX1 protein]] (PMID 35285579)
- [Vehicle Emissions results in increased abundance of Particulate Matter] which results in increased expression of HMOX1 mRNA (PMID 36174737)
- [Air Pollutants results in increased abundance of Particulate Matter] which results in decreased expression of HMOX2 mRNA (PMID 28106813)
- [Air Pollutants results in increased abundance of Particulate Matter] which results in increased expression of HMOX2-PS1 mRNA (PMID 28106813)
- [Oxygen deficiency co-treated with Blood Glucose deficiency co-treated with Particulate Matter] results in increased expression of HNRNPAB mRNA (PMID 33729688)
- Fructose affects the reaction [Particulate Matter results in decreased expression of HOXC9 mRNA] (PMID 23968387)
- [Particulate Matter co-treated with Ozone co-treated with Fructose] results in decreased expression of HOXC9 mRNA (PMID 23968387)
- [Particulate Matter co-treated with Ozone] results in decreased expression of HOXC9 mRNA (PMID 23968387)
- [Air Pollutants results in increased abundance of Particulate Matter] which results in increased expression of HP mRNA (PMID 28106813)
- [Oxygen deficiency co-treated with Blood Glucose deficiency co-treated with Particulate Matter] results in increased expression of HR mRNA (PMID 33729688)
- [Oxygen deficiency co-treated with Blood Glucose deficiency co-treated with Particulate Matter] results in decreased expression of HSH2D mRNA (PMID 33729688)
- [Oxygen deficiency co-treated with Blood Glucose deficiency co-treated with Particulate Matter] results in increased expression of HSPA1A mRNA (PMID 33729688)
- [Oxygen deficiency co-treated with Blood Glucose deficiency co-treated with Particulate Matter] results in increased expression of HSPA1B mRNA (PMID 33729688)
- 4-phenylbutyric acid inhibits the reaction [[Air Pollutants results in increased abundance of Particulate Matter] which results in increased expression of HSPA5 protein] (PMID 39442789)
- [Air Pollutants results in increased abundance of Particulate Matter] which results in increased expression of HSPA5 protein (PMID 39442789)
- 4-phenylbutyric acid inhibits the reaction [[Air Pollutants results in increased abundance of Particulate Matter] which results in decreased expression of HSPA9 protein] (PMID 39442789)
- [Air Pollutants results in increased abundance of Particulate Matter] which results in decreased expression of HSPA9 protein (PMID 39442789)
- [Oxygen deficiency co-treated with Blood Glucose deficiency co-treated with Particulate Matter] results in increased expression of HSPB1 mRNA (PMID 33729688)
- [Oxygen deficiency co-treated with Blood Glucose deficiency co-treated with Particulate Matter] results in increased expression of HSPH1 mRNA (PMID 33729688)
- SB 203580 inhibits the reaction [Particulate Matter results in increased expression of HTR2A mRNA] (PMID 31199065)
- SB 203580 inhibits the reaction [Particulate Matter results in increased expression of HTR2A protein] (PMID 31199065)
- U 0126 inhibits the reaction [Particulate Matter results in increased expression of HTR2A mRNA] (PMID 31199065)
- U 0126 inhibits the reaction [Particulate Matter results in increased expression of HTR2A protein] (PMID 31199065)
- [Oxygen deficiency co-treated with Blood Glucose deficiency co-treated with Particulate Matter] results in increased expression of HTR7 mRNA (PMID 33729688)
- [Air Pollutants results in increased abundance of Particulate Matter] which results in decreased expression of HYAL1 mRNA (PMID 28106813)
- 2-chloro-5-nitrobenzanilide promotes the reaction [Particulate Matter results in increased expression of ICAM1 protein] (PMID 24192212)
- hydroxysafflor yellow A inhibits the reaction [2-chloro-5-nitrobenzanilide promotes the reaction [Particulate Matter results in increased expression of ICAM1 protein]] (PMID 24192212)
- hydroxysafflor yellow A inhibits the reaction [Particulate Matter results in increased expression of ICAM1 protein] (PMID 24192212)
- [Particulate Matter co-treated with Ozone] results in increased expression of ICAM1 mRNA (PMID 24136897)
- [Oxygen deficiency co-treated with Blood Glucose deficiency co-treated with Particulate Matter] results in increased expression of ICAM5 mRNA (PMID 33729688)
- [dan-shen root extract co-treated with Andrographis paniculata extract] inhibits the reaction [[Oxygen deficiency co-treated with Blood Glucose deficiency co-treated with Particulate Matter] results in decreased expression of IER2 mRNA] (PMID 33729688)
- [Oxygen deficiency co-treated with Blood Glucose deficiency co-treated with Particulate Matter] results in decreased expression of IER2 mRNA (PMID 33729688)
- [Oxygen deficiency co-treated with Blood Glucose deficiency co-treated with Particulate Matter] results in increased expression of IER5 mRNA (PMID 33729688)
- [dan-shen root extract co-treated with Andrographis paniculata extract] inhibits the reaction [[Oxygen deficiency co-treated with Blood Glucose deficiency co-treated with Particulate Matter] results in decreased expression of IFGGA4L mRNA] (PMID 33729688)
- [Oxygen deficiency co-treated with Blood Glucose deficiency co-treated with Particulate Matter] results in decreased expression of IFGGA4L mRNA (PMID 33729688)
- [dan-shen root extract co-treated with Andrographis paniculata extract] inhibits the reaction [[Oxygen deficiency co-treated with Blood Glucose deficiency co-treated with Particulate Matter] results in decreased expression of IFI27L2B mRNA] (PMID 33729688)
- [Oxygen deficiency co-treated with Blood Glucose deficiency co-treated with Particulate Matter] results in decreased expression of IFI27L2B mRNA (PMID 33729688)
- [dan-shen root extract co-treated with Andrographis paniculata extract] inhibits the reaction [[Oxygen deficiency co-treated with Blood Glucose deficiency co-treated with Particulate Matter] results in decreased expression of IFI35 mRNA] (PMID 33729688)
- [Oxygen deficiency co-treated with Blood Glucose deficiency co-treated with Particulate Matter] results in decreased expression of IFI35 mRNA (PMID 33729688)
- [dan-shen root extract co-treated with Andrographis paniculata extract] inhibits the reaction [[Oxygen deficiency co-treated with Blood Glucose deficiency co-treated with Particulate Matter] results in decreased expression of IFI44 mRNA] (PMID 33729688)
- [Oxygen deficiency co-treated with Blood Glucose deficiency co-treated with Particulate Matter] results in decreased expression of IFI44 mRNA (PMID 33729688)
- [dan-shen root extract co-treated with Andrographis paniculata extract] inhibits the reaction [[Oxygen deficiency co-treated with Blood Glucose deficiency co-treated with Particulate Matter] results in decreased expression of IFI44L mRNA] (PMID 33729688)
- [Oxygen deficiency co-treated with Blood Glucose deficiency co-treated with Particulate Matter] results in decreased expression of IFI44L mRNA (PMID 33729688)
- [dan-shen root extract co-treated with Andrographis paniculata extract] inhibits the reaction [[Oxygen deficiency co-treated with Blood Glucose deficiency co-treated with Particulate Matter] results in decreased expression of IFI47 mRNA] (PMID 33729688)
- [Oxygen deficiency co-treated with Blood Glucose deficiency co-treated with Particulate Matter] results in decreased expression of IFI47 mRNA (PMID 33729688)
- [Oxygen deficiency co-treated with Blood Glucose deficiency co-treated with Particulate Matter] results in decreased expression of IFIH1 mRNA (PMID 33729688)
- [dan-shen root extract co-treated with Andrographis paniculata extract] inhibits the reaction [[Oxygen deficiency co-treated with Blood Glucose deficiency co-treated with Particulate Matter] results in decreased expression of IFIT1 mRNA] (PMID 33729688)
- [Oxygen deficiency co-treated with Blood Glucose deficiency co-treated with Particulate Matter] results in decreased expression of IFIT1 mRNA (PMID 33729688)
- [dan-shen root extract co-treated with Andrographis paniculata extract] inhibits the reaction [[Oxygen deficiency co-treated with Blood Glucose deficiency co-treated with Particulate Matter] results in decreased expression of IFIT2 mRNA] (PMID 33729688)
- [Oxygen deficiency co-treated with Blood Glucose deficiency co-treated with Particulate Matter] results in decreased expression of IFIT2 mRNA (PMID 33729688)
- [dan-shen root extract co-treated with Andrographis paniculata extract] inhibits the reaction [[Oxygen deficiency co-treated with Blood Glucose deficiency co-treated with Particulate Matter] results in decreased expression of IFIT3 mRNA] (PMID 33729688)
- [Oxygen deficiency co-treated with Blood Glucose deficiency co-treated with Particulate Matter] results in decreased expression of IFIT3 mRNA (PMID 33729688)
- [Oxygen deficiency co-treated with Blood Glucose deficiency co-treated with Particulate Matter] results in increased expression of IFITM10 mRNA (PMID 33729688)
- alpha-Linolenic Acid inhibits the reaction [[Cholesterol co-treated with Particulate Matter] results in increased expression of IFNG protein] (PMID 30672636)
- alpha-Linolenic Acid inhibits the reaction [Particulate Matter promotes the reaction [[Cholesterol, Dietary co-treated with NG-Nitroarginine Methyl Ester] results in increased expression of IFNG mRNA]] (PMID 29423081)
- alpha-Linolenic Acid inhibits the reaction [Particulate Matter promotes the reaction [[Cholesterol, Dietary co-treated with NG-Nitroarginine Methyl Ester] results in increased expression of IFNG protein]] (PMID 29423081)
- [Cholesterol co-treated with Particulate Matter] results in increased expression of IFNG protein (PMID 30672636)
- Particulate Matter promotes the reaction [[Cholesterol, Dietary co-treated with NG-Nitroarginine Methyl Ester] results in increased expression of IFNG mRNA] (PMID 29423081)
- Particulate Matter promotes the reaction [[Cholesterol, Dietary co-treated with NG-Nitroarginine Methyl Ester] results in increased expression of IFNG protein] (PMID 29423081)
- [Air Pollutants results in increased abundance of Particulate Matter] which results in increased expression of IFNK mRNA (PMID 28106813)
- [Oxygen deficiency co-treated with Blood Glucose deficiency co-treated with Particulate Matter] results in increased expression of IFRD1 mRNA (PMID 33729688)
- [Air Pollutants results in increased abundance of Particulate Matter] which affects the expression of IGD mRNA (PMID 28106813)
- [Oxygen deficiency co-treated with Blood Glucose deficiency co-treated with Particulate Matter] results in decreased expression of IGDCC4 mRNA (PMID 33729688)
- [Air Pollutants results in increased abundance of Particulate Matter] which results in increased expression of IGF2 mRNA (PMID 28106813)
- Fructose affects the reaction [Particulate Matter results in decreased expression of IGFBP3 mRNA] (PMID 23968387)
- [Fructose co-treated with Ozone co-treated with Particulate Matter] results in decreased expression of IGFBP3 mRNA (PMID 23968387)
- [Oxygen deficiency co-treated with Blood Glucose deficiency co-treated with Particulate Matter] results in increased expression of IGFBP3 mRNA (PMID 33729688)
- [Particulate Matter co-treated with Fructose] results in decreased expression of IGFBP3 mRNA (PMID 23968387)
- [Particulate Matter co-treated with Ozone] results in decreased expression of IGFBP3 mRNA (PMID 23968387)
- [Oxygen deficiency co-treated with Blood Glucose deficiency co-treated with Particulate Matter] results in decreased expression of IGFBP5 mRNA (PMID 33729688)
- [Oxygen deficiency co-treated with Blood Glucose deficiency co-treated with Particulate Matter] results in decreased expression of IGFBP6 mRNA (PMID 33729688)
- [Particulate Matter co-treated with Ovalbumin] results in increased expression of IGG-2A mRNA (PMID 19176365)
- [Particulate Matter co-treated with Ovalbumin] results in increased expression of IGHA mRNA (PMID 19176365)
- [Ovalbumin affects the susceptibility to Particulate Matter] which results in increased expression of IGSF10 mRNA (PMID 19176365)
- [Oxygen deficiency co-treated with Blood Glucose deficiency co-treated with Particulate Matter] results in increased expression of IGSF6 mRNA (PMID 33729688)
- [dan-shen root extract co-treated with Andrographis paniculata extract] inhibits the reaction [[Oxygen deficiency co-treated with Blood Glucose deficiency co-treated with Particulate Matter] results in decreased expression of IGTP mRNA] (PMID 33729688)
- [Oxygen deficiency co-treated with Blood Glucose deficiency co-treated with Particulate Matter] results in decreased expression of IGTP mRNA (PMID 33729688)
- [Oxygen deficiency co-treated with Blood Glucose deficiency co-treated with Particulate Matter] results in increased expression of IKBKE mRNA (PMID 33729688)
- [Air Pollutants results in increased abundance of Particulate Matter] which results in increased expression of IL10 mRNA (PMID 28106813)
- diphenyldiselenide inhibits the reaction [[Vehicle Emissions results in increased abundance of Particulate Matter] which results in decreased expression of IL10 mRNA] (PMID 36174737)
- Fructose affects the reaction [Particulate Matter results in decreased expression of IL10 mRNA] (PMID 23968387)
- [Fructose co-treated with Ozone co-treated with Particulate Matter] results in decreased expression of IL10 mRNA (PMID 23968387)
- [Particulate Matter co-treated with Ozone] results in decreased expression of IL10 mRNA (PMID 23968387)
- [Vehicle Emissions results in increased abundance of Particulate Matter] which results in decreased expression of IL10 mRNA (PMID 36174737)
- [Vehicle Emissions results in increased abundance of Particulate Matter] which results in decreased expression of IL10 protein (PMID 24536021)
- [Oxygen deficiency co-treated with Blood Glucose deficiency co-treated with Particulate Matter] results in increased expression of IL11 mRNA (PMID 33729688)
- [Air Pollutants results in increased abundance of Particulate Matter] which results in increased expression of IL13RA1 mRNA (PMID 29632393)
- [Air Pollutants results in increased abundance of Particulate Matter] which results in increased expression of IL16 mRNA (PMID 29632393)
- [Oxygen deficiency co-treated with Blood Glucose deficiency co-treated with Particulate Matter] results in increased expression of IL17RA mRNA (PMID 33729688)
- Acetylcysteine inhibits the reaction [Particulate Matter results in increased expression of IL18 protein] (PMID 35285579)
- [dan-shen root extract co-treated with Andrographis paniculata extract] inhibits the reaction [[Oxygen deficiency co-treated with Blood Glucose deficiency co-treated with Particulate Matter] results in increased expression of and results in increased secretion of IL18 protein] (PMID 33729688)
- N-(1,2,3,5,6,7-hexahydro-S-indacen-4-ylcarbamoyl)-4-(2-hydroxy-2-propanyl)-2-furansulfonamide inhibits the reaction [Particulate Matter results in increased expression of IL18 protein] (PMID 38237716)
- [Oxygen deficiency co-treated with Blood Glucose deficiency co-treated with Particulate Matter] results in increased expression of and results in increased secretion of IL18 protein (PMID 33729688)
- [Particulate Matter co-treated with Lipopolysaccharides] results in increased expression of IL18 protein (PMID 35285579)
- [Oxygen deficiency co-treated with Blood Glucose deficiency co-treated with Particulate Matter] results in increased expression of IL18RAP mRNA (PMID 33729688)
- [dan-shen root extract co-treated with Andrographis paniculata extract] inhibits the reaction [[Oxygen deficiency co-treated with Blood Glucose deficiency co-treated with Particulate Matter] results in increased expression of and results in increased secretion of IL1A protein] (PMID 33729688)
- [IL1A protein co-treated with IL1B protein] promotes the reaction [Particulate Matter results in increased secretion of IL6 protein] (PMID 18700232)
- [Oxygen deficiency co-treated with Blood Glucose deficiency co-treated with Particulate Matter] results in increased expression of and results in increased secretion of IL1A protein (PMID 33729688)
- 2-(4-morpholinyl)-8-phenyl-4H-1-benzopyran-4-one inhibits the reaction [peiminine inhibits the reaction [Particulate Matter results in increased expression of IL1B protein]] (PMID 36898572)
- Acetylcysteine inhibits the reaction [Particulate Matter results in increased expression of IL1B protein] (PMID 35285579)
- [Air Pollutants results in increased abundance of [Particulate Matter co-treated with Ozone]] which results in increased expression of IL1B mRNA (PMID 36423397)
- [Air Pollutants results in increased abundance of Particulate Matter] which results in increased expression of IL1B mRNA (PMID 28106813)
- [Air Pollutants results in increased abundance of Particulate Matter] which results in increased secretion of IL1B protein (PMID 39019094)
- alpha-Linolenic Acid inhibits the reaction [[Cholesterol co-treated with Particulate Matter] results in increased expression of IL1B protein] (PMID 30672636)
- [Cholesterol co-treated with Particulate Matter] results in increased expression of IL1B protein (PMID 30672636)
- N-(1,2,3,5,6,7-hexahydro-S-indacen-4-ylcarbamoyl)-4-(2-hydroxy-2-propanyl)-2-furansulfonamide inhibits the reaction [Particulate Matter results in increased expression of IL1B protein] (PMID 38237716)
- NFE2L2 inhibits the reaction [Particulate Matter results in increased expression of IL1B protein] (PMID 35285579)
- [Particulate Matter co-treated with Lipopolysaccharides] results in increased expression of IL1B protein (PMID 35285579)
- peiminine inhibits the reaction [Particulate Matter results in increased expression of IL1B protein] (PMID 36898572)
- pyrazolanthrone inhibits the reaction [Particulate Matter results in increased expression of IL1B mRNA] (PMID 31199065)
- RGS2 protein inhibits the reaction [Particulate Matter results in increased expression of IL1B protein] (PMID 38777097)
- SB 203580 inhibits the reaction [Particulate Matter results in increased expression of IL1B mRNA] (PMID 31199065)
- [U 0126 co-treated with [Air Pollutants results in increased abundance of Particulate Matter]] results in increased secretion of IL1B protein (PMID 39019094)
- undecan-2-one inhibits the reaction [Particulate Matter results in increased expression of IL1B protein] (PMID 35285579)
- [[Vehicle Emissions results in increased abundance of Air Pollutants] which results in increased abundance of Particulate Matter] which results in increased expression of IL1B protein (PMID 35867597)
- [Oxygen deficiency co-treated with Blood Glucose deficiency co-treated with Particulate Matter] results in increased expression of IL1R2 mRNA (PMID 33729688)
- [Oxygen deficiency co-treated with Blood Glucose deficiency co-treated with Particulate Matter] results in increased expression of IL1RL2 mRNA (PMID 33729688)
- [Oxygen deficiency co-treated with Blood Glucose deficiency co-treated with Particulate Matter] results in increased expression of IL1RN mRNA (PMID 33729688)
- [Oxygen deficiency co-treated with Blood Glucose deficiency co-treated with Particulate Matter] results in increased expression of IL22RA2 mRNA (PMID 33729688)
- [dan-shen root extract co-treated with Andrographis paniculata extract] inhibits the reaction [[Oxygen deficiency co-treated with Blood Glucose deficiency co-treated with Particulate Matter] results in increased expression of and results in increased secretion of IL33 protein] (PMID 33729688)
- [Oxygen deficiency co-treated with Blood Glucose deficiency co-treated with Particulate Matter] results in increased expression of and results in increased secretion of IL33 protein (PMID 33729688)
- [[Vehicle Emissions results in increased abundance of Air Pollutants] which results in increased abundance of Particulate Matter] which results in decreased expression of IL33 mRNA (PMID 35867597)
- [Air Pollutants results in increased abundance of [Particulate Matter co-treated with Ozone]] which results in increased expression of IL4 mRNA (PMID 36423397)
- 2-chloro-5-nitrobenzanilide promotes the reaction [Particulate Matter results in increased expression of IL6 protein] (PMID 24192212)
- Acetylcysteine inhibits the reaction [Particulate Matter results in increased expression of IL6 protein] (PMID 35285579)
- [Air Pollutants results in increased abundance of Particulate Matter] which results in increased expression of IL6 mRNA (PMID 28106813)
- [Air Pollutants results in increased abundance of Particulate Matter] which results in increased secretion of IL6 protein (PMID 39019094)
- alpha-Linolenic Acid inhibits the reaction [Cholesterol promotes the reaction [Particulate Matter results in increased expression of IL6 protein]] (PMID 30672636)
- alpha-Linolenic Acid inhibits the reaction [Particulate Matter promotes the reaction [[Cholesterol, Dietary co-treated with NG-Nitroarginine Methyl Ester] results in increased expression of IL6 mRNA]] (PMID 29423081)
- alpha-Linolenic Acid inhibits the reaction [Particulate Matter promotes the reaction [[Cholesterol, Dietary co-treated with NG-Nitroarginine Methyl Ester] results in increased expression of IL6 protein]] (PMID 29423081)
- [Cholesterol co-treated with Particulate Matter] results in increased expression of IL6 mRNA (PMID 30672636)
- Cholesterol promotes the reaction [Particulate Matter results in increased expression of IL6 protein] (PMID 30672636)
- [dan-shen root extract co-treated with Andrographis paniculata extract] inhibits the reaction [[Oxygen deficiency co-treated with Blood Glucose deficiency co-treated with Particulate Matter] results in increased expression of and results in increased secretion of IL6 protein] (PMID 33729688)
- hydroxysafflor yellow A inhibits the reaction [2-chloro-5-nitrobenzanilide promotes the reaction [Particulate Matter results in increased expression of IL6 protein]] (PMID 24192212)
- hydroxysafflor yellow A inhibits the reaction [Particulate Matter results in increased expression of IL6 protein] (PMID 24192212)
- NFE2L2 inhibits the reaction [Particulate Matter results in increased expression of IL6 protein] (PMID 35285579)
- [Oxygen deficiency co-treated with Blood Glucose deficiency co-treated with Particulate Matter] results in increased expression of and results in increased secretion of IL6 protein (PMID 33729688)
- [Oxygen deficiency co-treated with Blood Glucose deficiency co-treated with Particulate Matter] results in increased expression of IL6 mRNA (PMID 33729688)
- [Ozone co-treated with Particulate Matter] results in increased expression of IL6 mRNA (PMID 23805001)
- [Particulate Matter co-treated with Lipopolysaccharides] results in increased expression of IL6 protein (PMID 35285579)
- [Particulate Matter co-treated with Ozone] results in increased expression of IL6 protein (PMID 24136897)
- Particulate Matter inhibits the reaction [alpha-Linolenic Acid inhibits the reaction [[Cholesterol, Dietary co-treated with NG-Nitroarginine Methyl Ester] results in increased expression of IL6 mRNA]] (PMID 29423081)
- Particulate Matter promotes the reaction [[Cholesterol, Dietary co-treated with NG-Nitroarginine Methyl Ester] results in increased expression of IL6 mRNA] (PMID 29423081)
- Particulate Matter promotes the reaction [[Cholesterol, Dietary co-treated with NG-Nitroarginine Methyl Ester] results in increased expression of IL6 protein] (PMID 29423081)
- Polymyxin B inhibits the reaction [Particulate Matter results in increased expression of IL6] (PMID 8886760)
- RGS2 protein inhibits the reaction [Particulate Matter results in increased expression of IL6 protein] (PMID 38777097)
- [Sulfur Dioxide co-treated with Particulate Matter] results in increased expression of IL6 mRNA (PMID 28565962)
- [Sulfur Dioxide co-treated with Particulate Matter] results in increased expression of IL6 protein (PMID 28565962)
- [U 0126 co-treated with [Air Pollutants results in increased abundance of Particulate Matter]] results in increased secretion of IL6 protein (PMID 39019094)
- undecan-2-one inhibits the reaction [Particulate Matter results in increased expression of IL6 protein] (PMID 35285579)
- [[Vehicle Emissions results in increased abundance of Air Pollutants] which results in increased abundance of Particulate Matter] which results in increased expression of IL6 mRNA (PMID 35867597)
- [[Vehicle Emissions results in increased abundance of Air Pollutants] which results in increased abundance of Particulate Matter] which results in increased expression of IL6 protein (PMID 35867597)
- [Vehicle Emissions results in increased abundance of Particulate Matter] which results in increased expression of IL6 protein (PMID 30692026)
- [Oxygen deficiency co-treated with Blood Glucose deficiency co-treated with Particulate Matter] results in increased expression of INHBA mRNA (PMID 33729688)
- [Oxygen deficiency co-treated with Blood Glucose deficiency co-treated with Particulate Matter] results in increased expression of INHBB mRNA (PMID 33729688)
- [dan-shen root extract co-treated with Andrographis paniculata extract] inhibits the reaction [[Oxygen deficiency co-treated with Blood Glucose deficiency co-treated with Particulate Matter] results in decreased expression of IRF7 mRNA] (PMID 33729688)
- [Oxygen deficiency co-treated with Blood Glucose deficiency co-treated with Particulate Matter] results in decreased expression of IRF7 mRNA (PMID 33729688)
- [dan-shen root extract co-treated with Andrographis paniculata extract] inhibits the reaction [[Oxygen deficiency co-treated with Blood Glucose deficiency co-treated with Particulate Matter] results in decreased expression of IRGM mRNA] (PMID 33729688)
- [Oxygen deficiency co-treated with Blood Glucose deficiency co-treated with Particulate Matter] results in decreased expression of IRGM mRNA (PMID 33729688)
- [Particulate Matter co-treated with Ovalbumin] results in decreased expression of IRX1 mRNA (PMID 19176365)
- [dan-shen root extract co-treated with Andrographis paniculata extract] inhibits the reaction [[Oxygen deficiency co-treated with Blood Glucose deficiency co-treated with Particulate Matter] results in decreased expression of ISG15 mRNA] (PMID 33729688)
- [Oxygen deficiency co-treated with Blood Glucose deficiency co-treated with Particulate Matter] results in decreased expression of ISG15 mRNA (PMID 33729688)
- [Oxygen deficiency co-treated with Blood Glucose deficiency co-treated with Particulate Matter] results in decreased expression of ISG20 mRNA (PMID 33729688)
- [Oxygen deficiency co-treated with Blood Glucose deficiency co-treated with Particulate Matter] results in increased expression of ITGA2 mRNA (PMID 33729688)
- [Oxygen deficiency co-treated with Blood Glucose deficiency co-treated with Particulate Matter] results in increased expression of ITGAD mRNA (PMID 33729688)
- [Oxygen deficiency co-treated with Blood Glucose deficiency co-treated with Particulate Matter] results in increased expression of ITGAX mRNA (PMID 33729688)
- [Oxygen deficiency co-treated with Blood Glucose deficiency co-treated with Particulate Matter] results in increased expression of ITGB2 mRNA (PMID 33729688)
- 2-chloro-5-nitrobenzanilide promotes the reaction [Particulate Matter results in increased expression of ITGB3 protein] (PMID 24192212)
- hydroxysafflor yellow A inhibits the reaction [2-chloro-5-nitrobenzanilide promotes the reaction [Particulate Matter results in increased expression of ITGB3 protein]] (PMID 24192212)
- hydroxysafflor yellow A inhibits the reaction [Particulate Matter results in increased expression of ITGB3 protein] (PMID 24192212)
- [Oxygen deficiency co-treated with Blood Glucose deficiency co-treated with Particulate Matter] results in increased expression of ITGB7 mRNA (PMID 33729688)
- [Oxygen deficiency co-treated with Blood Glucose deficiency co-treated with Particulate Matter] results in decreased expression of ITGBL1 mRNA (PMID 33729688)
- [Air Pollutants results in increased abundance of Particulate Matter] which results in increased expression of ITLN1 mRNA (PMID 28106813)
- RGS2 protein inhibits the reaction [Particulate Matter results in increased expression of ITPR1 protein] (PMID 38777097)
- [Cholecalciferol co-treated with Dietary Fats co-treated with Particulate Matter] results in increased expression of JAG1 mRNA (PMID 36603807)
- [Cholecalciferol co-treated with Dietary Fats co-treated with Particulate Matter] results in increased expression of JAG1 protein (PMID 36603807)
- [Cholecalciferol co-treated with Dietary Fats co-treated with Particulate Matter] results in increased expression of JAG2 mRNA (PMID 36603807)
- [Cholecalciferol co-treated with Dietary Fats co-treated with Particulate Matter] results in increased expression of JAG2 protein (PMID 36603807)
- [Oxygen deficiency co-treated with Blood Glucose deficiency co-treated with Particulate Matter] results in increased expression of JAML mRNA (PMID 33729688)
- [Air Pollutants results in increased abundance of Particulate Matter] which results in decreased expression of JCAD mRNA (PMID 28106813)
